Protein: NEDD4L (NEDD4 like E3 ubiquitin protein ligase)
Organism: Homo sapiens
Source: PhosphoSitePlus regulatory sites
Protein type: EC 6.3.2.-; EC 6.3.2.19; Ligase; UBIQUITIN LIGASE; Ubiquitin conjugating system; Ubiquitin ligase
UniProt: Q96PU5

Modified sites with a known effect (6):
- S342 phosphorylation: SSRLRSCsVTDAVAE | function: activity, induced; protein stabilization; molecular association, regulation; ubiquitination; protein conformation; activity, inhibited; phosphorylation | process: signaling pathway regulation | protein binding: 14-3-3 sigma (induced); NHE3 (induced); ENaC-beta (disrupted); NKCC2 (disrupted); ENaC-alpha (induced); SMAD3 (disrupted) | note: inhibits NCC ubiquitination, SGK1-Nedd4-2 Pathway | PMID 11742982; 15328345; 17715136; 19917253; 21852580; 24657276; 34294877; 34823064
- T367 phosphorylation: AGRARSStVTGGEEP | function: protein stabilization; phosphorylation | protein binding: ENaC-alpha (induced) | PMID 15328345; 24657276; 37240137
- S428 phosphorylation: AEDGASGsATNSNNH | function: activity, inhibited | note: Phosphorylation of S342 and S428 (more important site) inhibits Nedd4L which regulates ENaC activity. | PMID 17715136
- S448 phosphorylation: IRRPRSLsSPTVTLS | function: activity, induced; protein stabilization; molecular association, regulation; ubiquitination; protein conformation; phosphorylation | process: carcinogenesis, inhibited; signaling pathway regulation | protein binding: 14-3-3 sigma (induced); 14-3-3 zeta (induced); 14-3-3 epsilon (induced); SLC22A11 (disrupted); 14-3-3 eta (induced); NKCC2 (disrupted); SMAD3 (disrupted); 14-3-3 beta (induced); ENaC-alpha (disrupted); 14-3-3 gamma (induced); ENaC-beta (disrupted); ENaC-alpha (induced) | note: inhibits NCC ubiquitination, SGK1-Nedd4-2 Pathway; induces ubiquitination and degradation of HIF1A | PMID 11742982; 15328345; 15677482; 16716084; 19917253; 21852580; 24657276; 30453017; 34294877; 37494179
- S795 phosphorylation: VDLKPNGsEIMVTNE | domain HECT | function: enzymatic activity, induced | note: regulates Kir2.1 expression at cell membrane | PMID 21501591
- T903 phosphorylation: IRLLQFVtGTSRVPM | domain HECT | function: ubiquitination | process: endocytosis, induced | PMID 28588583
